A drug

Properties:
* Component: (Memantine hydrochloride | Memantine), (Donepezil hydrochloride | Donepezil)

Efficacy:
* Dementia therapeutic agent

Diseases:
* Dementia of the Alzheimer's type

Class:
* Neuropsychiatric agent
* DG01968  Antidementia agent

Name of this drug: Memantine and donepezil
KEGG drug D11387
Also called: Namzaric (TN)

Classification:
* USP drug classification > Antidementia Agents > Antidementia Agents, Other > Donepezil Hydrochloride/ Memantine Hydrochloride
* Drug groups > Neuropsychiatric agent > DG01968  Antidementia agent
* Drug classes > Neuropsychiatric agent > DG01968  Antidementia agent

Comment:
* Product: D11387<US>

Cross-references:
* PubChem: 384585365
